Curated chemical-gene interactions, Comparative Toxicogenomics Database
Organism: Rattus norvegicus

Interactions in context:
- [the compound co-treated with XDH protein] results in decreased expression of ACAT1 protein (PMID 19464573)
- [the compound co-treated with XDH protein] results in decreased expression of ACO2 protein (PMID 19464573)
- [Epinephrine co-treated with the compound co-treated with XDH] results in decreased expression of AK2 protein (PMID 19464573)
- [the compound co-treated with XDH protein] results in decreased expression of ATP5F1A protein (PMID 19464573)
- [Epinephrine co-treated with the compound co-treated with XDH] results in increased expression of C1QBP protein (PMID 19464573)
- 3,4-dihydroxyphenylethanol inhibits the reaction [[the compound co-treated with XDH protein] results in increased cleavage of CASP3 protein] (PMID 26374991)
- Epinephrine promotes the reaction [[the compound co-treated with XDH protein] results in increased activity of CASP3 protein] (PMID 19135123)
- Quercetin inhibits the reaction [[the compound co-treated with XDH protein] results in increased cleavage of CASP3 protein] (PMID 26374991)
- [the compound co-treated with XDH protein] results in increased activity of CASP3 protein (PMID 19135123)
- [the compound co-treated with XDH protein] results in increased cleavage of CASP3 protein (PMID 26374991)
- [the compound co-treated with XDH protein] results in decreased expression of CKM protein (PMID 19464573)
- [the compound co-treated with XDH protein] results in decreased expression of CRYAB protein (PMID 19464573)
- [Epinephrine co-treated with the compound co-treated with XDH] results in increased expression of CYCS protein (PMID 19464573)
- [the compound co-treated with XDH protein] results in increased expression of CYCS protein (PMID 19464573)
- [Epinephrine co-treated with the compound co-treated with XDH] results in decreased expression of DES protein (PMID 19464573)
- [the compound co-treated with XDH protein] results in decreased expression of DES protein (PMID 19464573)
- [Epinephrine co-treated with the compound co-treated with XDH] results in decreased expression of DLAT protein (PMID 19464573)
- [the compound co-treated with XDH protein] results in decreased expression of ECH1 protein (PMID 19464573)
- [Epinephrine co-treated with the compound co-treated with XDH] results in decreased expression of ECHS1 protein (PMID 19464573)
- [the compound co-treated with XDH protein] results in decreased expression of ECHS1 protein (PMID 19464573)
- [the compound co-treated with XDH protein] results in decreased expression of ENO1 protein (PMID 19464573)
- [Epinephrine co-treated with the compound co-treated with XDH] results in decreased expression of ETFB protein (PMID 19464573)
- [Epinephrine co-treated with the compound co-treated with XDH] results in decreased expression of FABP3 protein (PMID 19464573)
- [the compound co-treated with XDH protein] results in decreased expression of FABP3 protein (PMID 19464573)
- [the compound co-treated with XDH protein] results in increased expression of FH protein (PMID 19464573)
- [the compound co-treated with XDH protein] results in decreased expression of GUCY1A1 protein (PMID 17339839)
- [the compound co-treated with XDH protein] results in decreased expression of GUCY1B1 protein (PMID 17339839)
- [Epinephrine co-treated with the compound co-treated with XDH] results in decreased expression of HADH protein (PMID 19464573)
- [the compound co-treated with XDH protein] results in decreased expression of HADH protein (PMID 19464573)
- [the compound co-treated with XDH protein] inhibits the reaction [carbobenzoxy-leucyl-leucyl-leucine results in increased expression of HIF1A protein] (PMID 12595275)
- [the compound co-treated with XDH protein] inhibits the reaction [cobaltous chloride results in increased expression of HIF1A protein] (PMID 12595275)
- [the compound co-treated with XDH protein] inhibits the reaction [Oxygen deficiency results in increased expression of HIF1A protein] (PMID 12595275)
- [the compound co-treated with XDH protein] results in increased expression of HMOX1 mRNA (PMID 7743507)
- [the compound co-treated with XDH protein] results in increased expression of HPSE mRNA (PMID 19429930)
- [the compound co-treated with XDH protein] results in increased expression of HPSE protein (PMID 19429930)
- Epinephrine promotes the reaction [[the compound co-treated with XDH protein] affects the localization of HSF1 protein] (PMID 19135123)
- [the compound co-treated with XDH protein] affects the localization of HSF1 protein (PMID 19135123)
- [Epinephrine co-treated with the compound co-treated with XDH] results in decreased expression of HSP90AB1 protein (PMID 19464573)
- [the compound co-treated with XDH protein] results in decreased expression of HSP90AB1 protein (PMID 19464573)
- [Epinephrine co-treated with the compound co-treated with XDH] results in increased expression of HSPA5 protein (PMID 19464573)
- [the compound co-treated with XDH protein] results in decreased expression of HSPA8 protein (PMID 19464573)
- [Epinephrine co-treated with the compound co-treated with XDH] results in decreased expression of HSPA9 protein (PMID 19464573)
- 3,4-dihydroxyphenylethanol inhibits the reaction [[the compound co-treated with XDH protein] results in decreased phosphorylation of HSPB2 protein] (PMID 26374991)
- [the compound co-treated with XDH protein] results in decreased phosphorylation of HSPB2 protein (PMID 26374991)
- [Epinephrine co-treated with the compound co-treated with XDH] results in decreased expression of HSPB6 protein (PMID 19464573)
- [the compound co-treated with XDH protein] results in decreased expression of HSPB6 protein (PMID 19464573)
- [the compound co-treated with XDH protein] results in decreased expression of HSPD1 protein (PMID 19464573)
- [Epinephrine co-treated with the compound co-treated with XDH] results in decreased expression of IDH2 protein (PMID 19464573)
- [the compound co-treated with XDH protein] results in decreased expression of IDH2 protein (PMID 19464573)
- 3,4-dihydroxyphenylethanol promotes the reaction [[the compound co-treated with XDH protein] results in decreased phosphorylation of JUN protein] (PMID 26374991)
- [the compound co-treated with XDH protein] results in decreased phosphorylation of JUN protein (PMID 26374991)
- [the compound co-treated with XDH protein] results in decreased expression of LDHB protein (PMID 19464573)
- 3,4-dihydroxyphenylethanol inhibits the reaction [[the compound co-treated with XDH protein] results in increased phosphorylation of MAPKAPK2 protein] (PMID 26374991)
- Quercetin inhibits the reaction [[the compound co-treated with XDH protein] results in increased phosphorylation of MAPKAPK2 protein] (PMID 26374991)
- [the compound co-treated with XDH protein] results in increased phosphorylation of MAPKAPK2 protein (PMID 26374991)
- [the compound co-treated with XDH protein] results in decreased expression of MDH1 protein (PMID 19464573)
- [the compound co-treated with XDH protein] results in decreased expression of MDH2 protein (PMID 19464573)
- [Epinephrine co-treated with the compound co-treated with XDH] affects the expression of MYL2 protein (PMID 19464573)
- [the compound co-treated with XDH protein] affects the expression of MYL2 protein (PMID 19464573)
- [the compound co-treated with XDH protein] results in increased expression of MYL3 protein (PMID 19464573)
- Epinephrine promotes the reaction [[the compound co-treated with XDH protein] results in increased activity of [RELA protein binds to NFKB1 protein]] (PMID 19135123)
- [the compound co-treated with XDH protein] results in increased activity of [RELA protein binds to NFKB1 protein] (PMID 19135123)
- [the compound co-treated with XDH protein] results in decreased expression of OXCT1 protein (PMID 19464573)
- [Epinephrine co-treated with the compound co-treated with XDH] results in increased expression of PHB1 protein (PMID 19464573)
- [Epinephrine co-treated with the compound co-treated with XDH] results in decreased expression of PKM protein (PMID 19464573)
- [the compound co-treated with XDH protein] results in decreased expression of PKM protein (PMID 19464573)
- [Epinephrine co-treated with the compound co-treated with XDH] results in decreased expression of PPP2R1A protein (PMID 19464573)
- [Epinephrine co-treated with the compound co-treated with XDH] results in decreased expression of PRDX6 protein (PMID 19464573)
- [Epinephrine co-treated with the compound co-treated with XDH] results in increased expression of SOD1 protein (PMID 19464573)
- [Epinephrine co-treated with the compound co-treated with XDH] results in decreased expression of SOD2 protein (PMID 19464573)
- [the compound co-treated with XDH protein] results in increased expression of SOD2 mRNA (PMID 7743507)
- [the compound co-treated with XDH protein] results in decreased expression of SUCLG2 protein (PMID 19464573)
- [the compound co-treated with XDH protein] results in increased expression of TNNT2 protein (PMID 19464573)
- [the compound co-treated with XDH protein] promotes the reaction [myricetin results in decreased activity of TXNRD1 protein modified form] (PMID 16618767)
- [Epinephrine co-treated with the compound co-treated with XDH] results in increased expression of VDAC1 protein (PMID 19464573)
- [2,2,5,7,8-pentamethyl-1-hydroxychroman results in decreased activity of XDH protein] which results in decreased abundance of the compound (PMID 21920950)
- [the compound co-treated with XDH protein] inhibits the reaction [Nitroprusside results in increased abundance of Cyclic GMP] (PMID 17339839)
- [the compound co-treated with XDH protein] results in increased abundance of Glutathione (PMID 7743507)

Effects on cell and tissue processes:
- [Selenium deficiency affects heterocycle metabolic process] which results in decreased abundance of the compound, in Heart (PMID 38796086)
- Phytic Acid inhibits the reaction [[the compound co-treated with XDH protein co-treated with adenosine diphosphate-ferric chelate] results in increased membrane lipid catabolic process], in Microsomes, Liver (PMID 14738912)
- Superoxides inhibits the reaction [[the compound co-treated with XDH protein co-treated with adenosine diphosphate-ferric chelate] results in increased membrane lipid catabolic process], in Microsomes, Liver (PMID 14738912)
- [the compound co-treated with XDH protein co-treated with adenosine diphosphate-ferric chelate] results in increased membrane lipid catabolic process, in Microsomes, Liver (PMID 14738912)
- 3,4-dihydroxyphenylethanol inhibits the reaction [[the compound co-treated with XDH protein] results in increased positive regulation of cell death], in Myoblasts, Cardiac, Cell Line (PMID 26374991)
- Quercetin inhibits the reaction [[the compound co-treated with XDH protein] results in increased positive regulation of cell death], in Myoblasts, Cardiac, Cell Line (PMID 26374991)
- [the compound co-treated with XDH protein] results in increased positive regulation of cell death, in Myoblasts, Cardiac, Cell Line (PMID 26374991)
- 3,4-dihydroxyphenylethanol promotes the reaction [[the compound co-treated with XDH protein] results in increased positive regulation of ERK1 and ERK2 cascade], in Myoblasts, Cardiac, Cell Line (PMID 26374991)
- [the compound co-treated with XDH protein] results in increased positive regulation of ERK1 and ERK2 cascade, in Myoblasts, Cardiac, Cell Line (PMID 26374991)
- manganese(III)-tetrakis(4-benzoic acid)porphyrin inhibits the reaction [[[the compound co-treated with XDH protein] co-treated with S-Nitroso-N-Acetylpenicillamine] results in increased positive regulation of mitochondrial membrane potential], in Spermatogonia, Spermatocytes, Spermatids, Cells, Cultured (PMID 15545282)
- [[the compound co-treated with XDH protein] co-treated with S-Nitroso-N-Acetylpenicillamine] results in increased positive regulation of mitochondrial membrane potential, in Spermatogonia, Spermatocytes, Spermatids, Cells, Cultured (PMID 15545282)
- 3,4-dihydroxyphenylethanol inhibits the reaction [[the compound co-treated with XDH protein] results in increased positive regulation of reactive oxygen species biosynthetic process], in Myoblasts, Cardiac, Cell Line (PMID 26374991)
- Quercetin inhibits the reaction [[the compound co-treated with XDH protein] results in increased positive regulation of reactive oxygen species biosynthetic process], in Myoblasts, Cardiac, Cell Line (PMID 26374991)
- [the compound co-treated with XDH protein] results in increased positive regulation of reactive oxygen species biosynthetic process, in Myoblasts, Cardiac, Cell Line (PMID 26374991)
- [Copper Sulfate affects regulation of metabolic process] which results in decreased abundance of the compound, in Feces (PMID 32027963)
- [Clay affects xanthine metabolic process] which results in increased abundance of the compound, in Liver (PMID 34517062)
- [colistinmethanesulfonic acid affects xanthine metabolic process] which results in decreased abundance of the compound, in Kidney (PMID 35189178)
- [colistinmethanesulfonic acid affects xanthine metabolic process] which results in decreased abundance of the compound, in Liver (PMID 35189178)
- [ershiwuwei shanhu affects xanthine metabolic process] which results in decreased abundance of the compound, in Kidney (PMID 34517062)
- [ershiwuwei shanhu affects xanthine metabolic process] which results in increased abundance of the compound, in Liver (PMID 34517062)
- [Indomethacin affects xanthine metabolic process] which results in decreased abundance of the compound, in Urine (PMID 36868495)

Compound: Xanthine (MeSH D019820)
